Organism: Pelagibacter ubique (strain HTCC1062)

Sub-pathway: succinate from succinyl-CoA (ligase route)
Step 1 of 1: Succinate--CoA ligase [ADP-forming] subunit beta, gene sucC (SAR11_0239), UniProt Q4FP29, EC 6.2.1.5
  succinyl-CoA + ADP + phosphate => succinate + ATP + CoA [RHEA:17661]
  succinyl-CoA + GDP + phosphate => GTP + succinate + CoA [RHEA:22120]
  Cofactors: Mg(2+)
  Evidence for the pathway: by sequence model

Pathway: tricarboxylic acid cycle (carbohydrate metabolism) in Pelagibacter ubique (strain HTCC1062).
